PTMA (prothymosin alpha)
Homo sapiens, TRRUST v2

Content: regulatory links found by sentence-based text mining and checked by hand

Activated targets (2):
- IDO1 (indoleamine 2,3-dioxygenase 1): PMID 21176371, 21575365
- IDO2 (indoleamine 2,3-dioxygenase 2): PMID 21176371, 21575365

Repressed targets (1):
- TLR9 (toll like receptor 9): PMID 21176371, 21575365

Targets, direction not stated (1):
- CDKN1A (cyclin dependent kinase inhibitor 1A): PMID 16540664
